Pathway figure: Conceptual diagram of FNDI progression based on misfolding of the AVP precursor protein in the ER
Paper: Lessons from animal models of endocrine disorders caused by defects of protein folding in the secretory pathway. Yoshiaki Morishita, et al. Mol Cell Endocrinol. ;499:110613-110613. PMC6886696, Figure 1
Automatic matches of the figure's words to Homo sapiens gene names (unchecked): AVP, ATF6

Caption: In the ER, mutated pro-AVP (truncated at the NPII region) causes ER stress by forming aggregates that also encompass the non-mutant (wild-type) precursor (black box). At an early stage of the disease, ERAD, ERAC formation, autophagy, and reduction of AVP mRNA (light blue boxes) each help to prevent loss of functional AVP neurons, but ultimately, FNDI ensues as a consequence of limited AVP secretion (pink box). At the end stage of the disease, there is a net loss of immunostainable AVP neurons, which may make the central DI phenotype irreversible (large arrow at bottom).
